MNXR101687: 3-deoxy-D-manno-octulosonic acid transferase (glucosediaminyl)

Reaction: CMP + KDO-lipid IV(A) (glucosediaminyl) = 2,3,2'3'-Tetrakis(beta-hydroxymyristoyl)-D-glucosaminyl-1,6-beta-D-glucosediaminyl 1,4'-bisphosphate + CMP-3-deoxy-D-manno-octulosonate
Not balanced or not checked.
Compounds:
- CMP (MNXM1103302; chebi:60377), C9H12N3O8P, charge -2, SMILES NC1=NC(=O)N([C@@H]2O[C@H](COP(=O)([O-])[O-])[C@@H](O)[C@H]2O)C=C1
- KDO-lipid IV(A) (glucosediaminyl) (MNXM148295; biggM:kdolipid4n)
- 2,3,2'3'-Tetrakis(beta-hydroxymyristoyl)-D-glucosaminyl-1,6-beta-D-glucosediaminyl 1,4'-bisphosphate (MNXM147705; biggM:lipidAn)
- CMP-3-deoxy-D-manno-octulosonate (MNXM737872; biggM:ckdo), C17H24N3O15P, charge -2, SMILES NC1=NC(=O)N(C2OC(COP(=O)([O-])OC3(C(=O)[O-])CC(O)C(O)C(C(O)CO)O3)C(O)C2O)C=C1

The same reaction in each source database:
- BiGG MOATN (3-deoxy-D-manno-octulosonic acid transferase (glucosediaminyl)): CMP C9H12N3O8P + H+ + KDO-lipid IV(A) (glucosediaminyl) = CMP-3-deoxy-D-manno-octulosonate + 2,3,2'3'-Tetrakis(beta-hydroxymyristoyl)-D-glucosaminyl-1,6-beta-D-glucosediaminyl 1,4'-bisphosphate
